NarP regulon
Actinobacillus pleuropneumoniae serovar 7 str. AP76, RegPrecise 3

Biological process: Nitrate and nitrite respiration
Effector: Nitrite; Nitrate
Regulator family: LuxR
Regulator locus tag: APP7_0059
Regulog: NarP - Pasteurellales
Regulator type: Transcription factor
Regulation mode: activator (repressor)
Size: 54 genes in 18 operons
Method: comparative genomics reconstruction; positions are relative to the first gene's start codon

Regulated operons:
Operon lctP
  Site: TAACTCATTAGAGTTA at -205 (score 4.9)
  lctP (APP7_0524): L-lactate permease
Operon pckA
  Site: TACCTTTTTTTACTAA at -235 (score 4)
  pckA (APP7_0859): Phosphoenolpyruvate carboxykinase (EC 4.1.1.49)
Operon hcp-hcr
  Site: TACCCTATTCTAAGTA at -157 (score 4)
  hcp (APP7_1608): Hydroxylamine reductase (EC 1.7.-.-)
  hcr (APP7_1609): NADH oxidoreductase hcr (EC 1.-.-.-)
Operon mdh
  Site: TAACTATTATTGATTA at -26 (score 4.4)
  mdh (APP7_1347): Malate dehydrogenase (EC 1.1.1.37)
Operon dmsA-dmsB-dmsC-dmsD-dmsX
  Site: TACCCTTATTTAGTTA at -40 (score 4.8)
  dmsA (APP7_1734): Dimethyl sulfoxide reductase, chain A (EC 1.8.99.-)
  dmsB (APP7_1735): Dimethyl sulfoxide reductase, chain B (EC 1.8.99.-)
  dmsC (APP7_1736): Dimethyl sulfoxide reductase, chain C (EC 1.8.99.-)
  dmsD (APP7_1737): Dimethyl sulfoxide reductase chaperone protein dmsD
  dmsX (APP7_1738): Predicted ferredoxin
Operon frdA-frdB-frdC-frdD
  Site: TACCTTTTTTGAGGTA at -136 (score 5.1)
  frdA (APP7_1590): Fumarate reductase subunit A (EC 1.3.5.4)
  frdB (APP7_1589): Fumarate reductase subunit B (EC 1.3.5.4)
  frdC (APP7_1588): Fumarate reductase subunit C (EC 1.3.5.4)
  frdD (APP7_1587): Fumarate reductase subunit D (EC 1.3.5.4)
Operon adhE
  Sites: CACCTCTAAAGAGTTA at -102 (score 4.2); TACAAATATTTAGGTA at -70 (score 3.8)
  adhE (APP7_1068): Alcohol dehydrogenase (EC 1.1.1.1); Acetaldehyde dehydrogenase (EC 1.2.1.10)
Operon ompW
  Site: TACCTCGTTGTAGGTA at -133 (score 4.6)
  ompW (APP7_1144): Outer membrane protein W precursor
Operon ccmA-ccmB-ccmC-ccmD-ccmE-ccmF
  Site: TACCTCTAAAGAGGTA at -85 (score 4.8)
  ccmA (APP7_1423): ABC transporter involved in cytochrome c biogenesis, ATPase component CcmA
  ccmB (APP7_1422): ABC transporter involved in cytochrome c biogenesis, CcmB subunit
  ccmC (APP7_1421): Cytochrome c-type biogenesis protein CcmC, putative heme lyase for CcmE
  ccmD (APP7_1420): Cytochrome c-type biogenesis protein CcmD, interacts with CcmCE
  ccmE (APP7_1419): Cytochrome c-type biogenesis protein CcmE, heme chaperone
  ccmF (APP7_1418): Cytochrome c heme lyase, subunit CcmF
Operon hybO-hybA-hybB-hybC-hybD-hybE-hybG
  Site: TACCCATTTAGATGTA at -117 (score 4.2)
  hybO (APP7_1382): Hydrogenase II, small subunit (EC 1.12.99.6)
  hybA (APP7_1383): Hydrogenase II, FeS ferredoxin-type component (EC 1.12.99.6)
  hybB (APP7_1384): Hydrogenase II, cytochrome b type component (EC 1.12.99.6)
  hybC (APP7_1385): Hydrogenase II, large subunit (EC 1.12.99.6)
  hybD (APP7_1386): Hydrogenase II, predicted maturation peptidase (EC 1.12.99.6)
  hybE (APP7_1387): Hydrogenase II, maturation chaperone (EC 1.12.99.6)
  hybG (APP7_1388): Hydrogenase II, accessory protein (EC 1.12.99.6)
Operon dcuB
  Site: TAATTTTTTGGAGTTT at -18 (score 4)
  dcuB (APP7_1367): C4-dicarboxylate transporter
Operon cydA-cydB
  Site: TACCTATTTGGTATTA at -109 (score 4.3)
  cydA (APP7_0301): Cytochrome d ubiquinol oxidase subunit I (EC 1.10.3.-)
  cydB (APP7_0302): Cytochrome d ubiquinol oxidase subunit II (EC 1.10.3.-)
Operon nqrA-nqrB-nqrC-nqrD-nqrE-nqrF
  Site: TAACTCTTAAGGGGTA at -298 (score 4.8)
  nqrA (APP7_0152): Na(+)-translocating NADH-quinone reductase, subunit A (EC 1.6.5.-)
  nqrB (APP7_0153): Na(+)-translocating NADH-quinone reductase, subunit B (EC 1.6.5.-)
  nqrC (APP7_0154): Na(+)-translocating NADH-quinone reductase, subunit C (EC 1.6.5.-)
  nqrD (APP7_0155): Na(+)-translocating NADH-quinone reductase, subunit D (EC 1.6.5.-)
  nqrE (APP7_0156): Na(+)-translocating NADH-quinone reductase, subunit E (EC 1.6.5.-)
  nqrF (APP7_0157): Na(+)-translocating NADH-quinone reductase, subunit F (EC 1.6.5.-)
Operon focA-pflB
  Site: TACCTCAATATAATTA at -102 (score 4.5)
  focA (APP7_1093): Formate transporter, FNT family
  pflB (APP7_1092): Pyruvate formate-lyase (EC 2.3.1.54)
Operon torY-torZ
  Site: TACTACTAAAGAGTTA at -36 (score 4.2)
  torY (APP7_0731): Biotin sulfoxide reductase, cytochrome c-type
  torZ (APP7_0730): Biotin sulfoxide reductase
Operon napF-napD-napA-napG-napH-napB-napC
  Site: TACCTCGTTGGAGTGA at -79 (score 4.4)
  napF (APP7_1502): Periplasmic nitrate reductase, ferredoxin-type protein NapF
  napD (APP7_1503): Periplasmic nitrate reductase component NapD
  napA (APP7_1504): Periplasmic nitrate reductase precursor (EC 1.7.99.4)
  napG (APP7_1505): Periplasmic nitrate reductase, ferredoxin-type protein NapG
  napH (APP7_1506): Periplasmic nitrate reductase, polyferredoxin NapH
  napB (APP7_1507): Nitrate reductase cytochrome c550-type subunit
  napC (APP7_1508): Cytochrome c-type protein NapC
Operon nrfA-nrfB-nrfC-nrfD
  Sites: TAATTTTATTTAATGA at -323 (score 4); TAACACTAAAGAGGTA at -204 (score 4.3)
  nrfA (APP7_0099): Nitrite reductase, cytochrome c(552)
  nrfB (APP7_0100): Cytochrome c-type protein NrfB precursor
  nrfC (APP7_0101): Nitrite reductase, Fe-S center subunit
  nrfD (APP7_0102): Nitrite reductase, NrfD component
Operon arcA
  Site: TAACTCTTTCTAGTAA at -107 (score 4.5)
  arcA (APP7_0048): Anaerobic metabolism transcriptional regulator arcA, OmpR family
